Purine Ribonucleosides Degradation (SMP0002088, PW002076)

Organism: Escherichia coli
Category: Metabolite Pathway / Metabolic

Description:
Purine ribonucleoside degradation leads to the production of alpha-D-ribose-1-phosphate. Xanthosine is transported into the cytosol through a xapB. Once in the cytosol xanthosine interacts with phosphate through a xanthosine phosphorylase resulting in the release of a xanthine and a alpha-D-ribose-1-phosphate. Adenosine is transported through a nupC or a nupG transporter, once inside the cytosol it can either react with a phosphate through a adenosine phosphorylase resultin in the release of a adenine and an alpha-D-ribose-1-phosphate. Adenosine reacts with water and hydrogen ion through a adenosine deaminase resulting in the release of ammonium and inosine. Inosine reacts with phosphate through a inosine phosphorylase resulting in the release of a hypoxanthine and an alpha-D-ribose-1-phosphate. Guanosine reacts with a phosphate through a guanosine phosphorylase resulting in the release of a guanine and a alpha-D-ribose-1-phosphate.

Proteins:
Xanthosine permease (xapB, P45562); Phosphopentomutase (deoB, P0A6K6); Xanthine phosphoribosyltransferase (gpt, P0A9M5); Xanthosine phosphorylase (xapA, P45563); Purine nucleoside phosphorylase deoD-type (deoD, P0ABP8); Adenosine deaminase (add, P22333); Nucleoside permease nupG (nupG, P0AFF4)

Metabolites:
Adenine; Adenosine; Ammonium; D-Ribose 5-phosphate; Guanine; Guanosine; Hydrogen Ion; Hypoxanthine; Inosine; Phosphate; Phosphoribosyl pyrophosphate; Ribose 1-phosphate; Water; Xanthine; Xanthosine; Xanthylic acid; diphosphate

Reactions and transport:
1. Transport: Hydrogen Ion [Periplasmic Space] + Adenosine [Periplasmic Space] => Hydrogen Ion [Cytosol] + Adenosine [Cytosol]; transporter: Nucleoside permease nupG (nupG)
2. Water + Adenosine + Hydrogen Ion => Ammonium + Inosine; enzyme: Adenosine deaminase (add); EC 3.5.4.4
3. Inosine + Phosphate => Ribose 1-phosphate + Hypoxanthine; enzyme: purine nucleoside phosphorylase (deoD)
4. Ribose 1-phosphate => D-Ribose 5-phosphate; enzyme: Phosphopentomutase (deoB)
5. Adenosine + Phosphate => Ribose 1-phosphate + Adenine; enzyme: purine nucleoside phosphorylase (deoD)
6. Transport: Hydrogen Ion [Periplasmic Space] + Xanthosine [Periplasmic Space] => Xanthosine [Cytosol] + Hydrogen Ion [Cytosol]; transporter: Xanthosine permease (xapB)
7. Xanthosine + Phosphate => Ribose 1-phosphate + Xanthine; enzyme: xanthosine phosphorylase (xapA); EC 2.4.2.1
8. Xanthine + Phosphoribosyl pyrophosphate => Xanthylic acid + diphosphate; enzyme: xanthine-guanine phosphoribosyltransferase (gpt)
9. Guanosine + Phosphate => Guanine + Ribose 1-phosphate; enzyme: purine nucleoside phosphorylase (deoD)

Linked pathways:
Purine Nucleotides De Novo Biosynthesis via Xanthylic acid

References:
PMID 7559336, PMID 17151449, PMID 15808857, PMID 1714590, PMID 7610040, PMID 9278503, PMID 1998686, PMID 9097039, PMID 16738553, PMID 3311747, PMID 9205837, PMID 6396164, PMID 3886014, PMID 6324103